Organism: Mucor circinelloides f. lusitanicus (Mucor racemosus var. lusitanicus)

Sub-pathway: all-trans-phytoene from geranylgeranyl diphosphate
Step 1 of 1: Bifunctional lycopene cyclase/phytoene synthase, gene CARRP, UniProt Q9UUQ6, EC 5.5.1.19, 2.5.1.32
  all-trans-lycopene = gamma-carotene [RHEA:32219] PMID:10951210
  gamma-carotene = all-trans-beta-carotene [RHEA:32239] PMID:10951210
  2 (2E,6E,10E)-geranylgeranyl diphosphate => 15-cis-phytoene + 2 diphosphate [RHEA:34475] PMID:10951210
  2 (2E,6E,10E)-geranylgeranyl diphosphate => (1R,2R,3R)-prephytoene diphosphate + diphosphate [RHEA:22296] PMID:10951210
  (1R,2R,3R)-prephytoene diphosphate => 15-cis-phytoene + diphosphate [RHEA:34479] PMID:10951210
  Location: Membrane; Multi-pass membrane protein
  Evidence for the pathway: experimental (PMID:10951210)

Pathway: phytoene biosynthesis (carotenoid biosynthesis) in Mucor circinelloides f. lusitanicus (Mucor racemosus var. lusitanicus).
